Equation: a 1,2-diacyl-sn-glycero-3-phospho-(1'-sn-glycero-3'-phosphate) + H2O = a 1,2-diacyl-sn-glycero-3-phospho-(1'-sn-glycerol) + phosphate
Left side:
- a 1,2-diacyl-sn-glycero-3-phospho-(1'-sn-glycero-3'-phosphate) [1-(3-sn-phosphatidyl)-sn-glycerol 3-phosphate(3−)]: CHEBI:60110; formula C8H11O13P2R2, charge -3; SMILES *C(=O)OC[C@H](COP(=O)([O-])OC[C@@H](O)COP(=O)([O-])[O-])OC(*)=O
- H2O [water]: CHEBI:15377; formula H2O, charge 0; SMILES O
Right side:
- a 1,2-diacyl-sn-glycero-3-phospho-(1'-sn-glycerol) [1,2-diacyl-sn-glycero-3-phospho-(1'-sn-glycerol)(1−)]: CHEBI:64716; formula C8H12O10PR2, charge -1; SMILES *C(=O)OC[C@H](COP(=O)([O-])OC[C@@H](O)CO)OC(*)=O
- phosphate [hydrogenphosphate]: CHEBI:43474; formula HO4P, charge -2; SMILES O=P([O-])([O-])O
Reaction SMILES (left to right): *C(=O)OC[C@H](COP(=O)([O-])OC[C@@H](O)COP(=O)([O-])[O-])OC(*)=O.[H]O[H]>>*C(=O)OC[C@H](COP(=O)([O-])OC[C@@H](O)CO)OC(*)=O.O=P([O-])([O-])O
Status: approved, chemically balanced.
General form of 1 reaction(s):
- 1,2-di-(9Z-octadecenoyl)-sn-glycero-3-phospho-(1'-sn-glycerol-3'-phosphate) + H2O = 1,2-di-(9Z-octadecenoyl)-sn-glycero-3-phospho-(1'-sn-glycerol) + phosphate (RHEA:42304)

Enzymes curated in Swiss-Prot (21 proteins, 14 organisms):
- Arabidopsis thaliana (Mouse-ear cress): PTPMT2 (Q6NKR2; physiological direction left-to-right; curator inference; PMID:29476828); PGPP1 (Q9LXR9; physiological direction left-to-right; experimental; PMID:27541283, PMID:27614107); PTPMT1 (Q9ZQP1; physiological direction left-to-right; curator inference; PMID:29476828)
- Bacillus subtilis (strain 168): pgpB (O34349; physiological direction left-to-right; experimental; PMID:28168443); pgpP (P54452; physiological direction left-to-right; curator inference; PMID:39869797)
- Chlamydomonas reinhardtii (Chlamydomonas smithii): PGPP1 (A0A2K3DU55; physiological direction left-to-right; experimental; PMID:25910650)
- Escherichia coli (strain K12): pgpB (P0A924); pgpC (P0AD42; experimental; PMID:21148555); pgpA (P18200; experimental; PMID:20485265, PMID:21148555, PMID:2846510, PMID:6296050)
- Homo sapiens (Human): PTPMT1 (Q8WUK0; physiological direction left-to-right; experimental; PMID:24709986)
- Mus musculus (Mouse): Ptpmt1 (Q66GT5; physiological direction left-to-right; experimental; PMID:21641550, PMID:21730175)
- Danio rerio (Zebrafish) (Brachydanio rerio): ptpmt1 (A1L293; physiological direction left-to-right; by similarity)
- Drosophila melanogaster (Fruit fly): PTPMT1 (Q86BN8; physiological direction left-to-right)
- Escherichia coli O157:H7: pgpB (P0A925)
- Haemophilus influenzae (strain ATCC 51907 / DSM 11121 / KW20 / Rd): pgpA (P44157); pgpB (P44570)
- Rattus norvegicus (Rat): Ptpmt1 (P0C089; physiological direction left-to-right; by similarity)
- Saccharomyces cerevisiae (strain ATCC 204508 / S288c) (Baker's yeast): GEP4 (P38812)
- Schizosaccharomyces pombe (strain 972 / ATCC 24843) (Fission yeast): gep4 (Q9Y7U3)
- Shigella flexneri: pgpB (P0A926); pgpC (P0AD43)

Literature: PMID:22174409, PMID:20485265

Enzyme classification: EC 3.1.3.27, phosphatidylglycerophosphatase
Cross-references: Reactome R-HSA-1483197.2; EcoCyc PGPPHOSPHA-RXN; MetaCyc PGPPHOSPHA-RXN; KEGG R02029
Rhea entry RHEA:33751.
